HMGCS2
Type: protein
Organism: Homo sapiens
Identifier: P54868
Protein name: Hydroxymethylglutaryl-CoA synthase, mitochondrial

Targets:
1. HMGCS2 up-regulates the quantity of (3S)-3-hydroxy-3-methylglutaryl-CoA (small molecule) by chemical modification. PMID 11479731
2. HMGCS2 up-regulates the quantity of (3S)-3-hydroxy-3-methylglutaryl-CoA(5-) (small molecule) by chemical modification. PMID 29597274
3. HMGCS2 up-regulates the quantity of coenzyme A(4-) (small molecule) by chemical modification. PMID 11479731
4. HMGCS2 down-regulates the quantity of acetoacetyl-CoA (small molecule) by chemical modification. PMID 29597274
5. HMGCS2 down-regulates the quantity of acetoacetyl-CoA(4-) (small molecule) by chemical modification. PMID 11479731
6. HMGCS2 down-regulates the quantity of acetyl-CoA (small molecule) by chemical modification. PMID 29597274
7. HMGCS2 down-regulates the quantity of acetyl-CoA(4-) (small molecule) by chemical modification. PMID 11479731